Slc10a2 (MGI:MGI:1201406)
GO-CAM causal activity model. Organism: Mus musculus.

Annotated activities:
- Slc10a2 acts causally upstream of or within response to bacterium [expression pattern: PMID 23012479]
Other statements:
- Slc10a2 (located in apical plasma membrane (part of ileum)) [direct assay: PMID 23747249]
- Slc10a2 (located in microvillus (part of small intestine)) [direct assay: PMID 23200860]